GDF2
Type: protein
Organism: Homo sapiens
Identifier: Q9UK05
Protein name: Growth/differentiation factor 2

Curated causal relations that act on it:
ENG (Endoglin) up-regulates the activity of GDF2 by binding.
  Evidence (PMID 21737454; Homo sapiens, A-204 cell): Soluble endoglin specifically binds bone morphogenetic proteins 9 and 10 via its orphan domain, inhibits blood vessel formation, and suppresses tumor growth. We found that mouse and human endoglin ECD-Fc bound directly, specifically, and with high affinity to bone morphogenetic proteins 9 and 10 (BMP9 and BMP10) in surface plasmon resonance (Biacore) and cell-based assays.